TMED4 (Homo sapiens): relations recorded in Comparative Toxicogenomics Database
This database curates links between chemicals and genes. Its gene-to-gene pairs are inferred by rule, often only because both genes are linked to the same chemical, so the cited papers may not show a direct effect.

TMED4 has its expression controlled by FGF2 [PMID 37664457]; NOG [PMID 27188386].
TMED4 is affected by 1,1,1-Trichloro-2-(o-chlorophenyl)-2-(p-chlorophenyl)ethane [PMID 19371625]; 4,4'-sulfonyldiphenol [PMID 34186270]; Bisphenol B [PMID 34186270]; Copper [PMID 20971185]; Delta(9)-tetrahydrocannabinol [PMID 16597638, 29691375]; N(alpha)-methyl-L-tryptophan [PMID 31054353]; acrylamide [PMID 32763439]; benzo[a]pyrene diol epoxide I [PMID 19150397, 20018196]; bisphenol A [PMID 34186270, 37567409]; copper(II) oxide [PMID 25470785]; copper(II) sulfate [PMID 19549813]; cyclosporin A [PMID 25562108]; diethylstilbestrol [PMID 17005392, 36621641]; disodium selenite [PMID 18175754]; dorsomorphin [PMID 27188386]; doxorubicin [PMID 29803840]; entinostat [PMID 26272509, 27188386]; hydrogen peroxide [PMID 18951874, 21179406]; ivermectin [PMID 32959892]; methyl methanesulfonate [PMID 23649840, 26011545]; methylmercury chloride [PMID 28001369]; paracetamol [PMID 22230336, 33387578]; temozolomide [PMID 31758290]; tetrahydropalmatine [PMID 20109541]; theophylline [PMID 18951874].
TMED4 is affected by trichostatin A [PMID 24935251]; valproic acid [PMID 23179753, 27188386].